MNXR194539: reaction in the MetaNetX namespace

Reaction: L-lysyl-[collagen] + L-methionyl-[collagen] + H2O2 = [collagen]-L-lysyl-N-S-L-methionyl-[collagen] + 2 H2O
Not balanced or not checked.
Compounds:
- L-lysyl-[collagen] (MNXM1090557; rheaG:12751)
- L-methionyl-[collagen] (MNXM1135037; rheaG:16949)
- H2O2 (MNXM732620; chebi:16240), H2O2, charge 0, SMILES [H]OO[H]
- [collagen]-L-lysyl-N-S-L-methionyl-[collagen] (MNXM1135039; rheaG:16951)
- H2O (WATER; mnx:WATER), H2O, charge 0, SMILES [H]O[H]

The same reaction in each source database:
- Rhea 66020: L-lysyl-[collagen] + L-methionyl-[collagen] + H2O2 = [collagen]-L-lysyl-N-S-L-methionyl-[collagen] + 2 H2O + H(+)
